2'-C-methylcytidine
Homo sapiens, Comparative Toxicogenomics Database, MeSH C513402

Interactions in context:
- DCK protein results in increased phosphorylation of 2'-C-methylcytidine (PMID 19883694)
- UCK2 mutant form results in decreased phosphorylation of 2'-C-methylcytidine (PMID 19883694)
- UCK2 protein results in increased phosphorylation of 2'-C-methylcytidine (PMID 19883694)
